Possible Homo sapiens genes, matched automatically to the figure's text: BAD, MAX, MYC, TSC2, RHEB, ELF3, EIF4E

Caption: Pim signaling in MM. Pim-2 is upregulated in MM. BMSCs, present in the microenvironment secrete IL-6 (depicted in grey) and increase Pim-2 transcription via STAT3 signaling. OCs release tumor necrosis factor family members TNFα, BAFF and APRIL (depicted in green), which then act via NFκB to increase Pim-2 transcription. Pim-2 has a role in prevention of apoptosis by phosphorylating MDM2 and reducing the degradation of p53, phosphorylation of ASK-1 and phosphorylation of the pro-apoptotic BAD at serine 112. This latter effect on BAD is shared with the PI3K/AKT/mTOR pathway also important in MM. These two pathways also converge on mTOR signaling. Pim-2 phosphorylates TSC2 to release the inhibitory effect of Rheb on mTORC1. Akt phosphorylates PRAS40 to activate mTORC1. Downstream of mTOR activation, both cap-dependent and cap-independent translation is initiated. The ribosomal proteins 4EBP1 and S6 kinase are phosphorylated to initiate cap-independent translation. Following phosphorylation of 4EBP1, eIF4E is released and forms a translation initiation complex with eIF4A, eIF4G and eIF3. The ribosomal 40S subunit can then bind to ‘weak' mRNA transcripts which contain a GC-rich region and capped by 7-methylguanosine. Among the pro-myeloma proteins translated in this manner are MYC, cyclin D1, MCL-1 and the Pim kinases themselves. This forms part of the oncogenic collaboration between the Pims and MYC. The Pims cannot perform oncogenic functions in the absence of MYC expression, and in turn, the Pims phosphorylate and stabilize MYC. Pims complex with MYC and MAX and are recruited to the E-box of MYC where Pims phosphorylate serine10 of histone 3 (H3S10) to induce transcription of up to 20% of MYC target genes. A putative role for the Pim kinases in MM, as has been demonstrated in other hematologic malignancies, is phosphorylation of CXCR4 on serine 339 with resultant internalization and re-expression of CXCR4, facilitating homing and migration.
Paper: Targeting the Pim kinases in multiple myeloma. N A Keane, et al. Blood Cancer J. 2015 Jul;5(7):e325. PMC4526774, Figure 2
Pathway figure: Pim signaling in MM
